A drug group

## Class
  Antibacterial
  DG01197  Tetracycline antibiotic

The drug group described above: Omadacycline
KEGG drug group DG01198

## Members
  D09647  Omadacycline (USAN)
  D09940  Omadacycline tosylate (USAN)  <US>

## Comment
  ATC code: J01AA15
